Organism: Bos taurus
Type: enzyme
General function: Involved in nucleic acid binding

Associated metabolites:
trans-Aconitic acid; Zinc

Protein: Zinc finger and BTB domain containing 5 (gene ZBTB5, UniProt A0JN94, BMDBP01746)